Relations of Homo sapiens PDGFB in NCI Pathway Interaction Database, through Pathway Commons
These relations were computed from reaction records, so a cited paper may support only one of the underlying steps.

PDGFB catalyses a step that follows the step catalysed by PIP5K1A [PMID 1374684, 1381348, 1652056, 1708307, 2466336, 2833705 and 177 more]; PIP5K1B [PMID 1374684, 1381348, 1652056, 1708307, 2466336, 2833705 and 180 more]; PIP5K1C [PMID 1374684, 1381348, 1652056, 1708307, 2466336, 2833705 and 180 more].
PDGFB catalyses a step that precedes the step catalysed by CSF2 [PMID 1652056, 7556092, 7982920, 8052307, 8643691, 9029085 and 34 more]; CSF2RA [PMID 1652056, 7556092, 7982920, 8052307, 8643691, 9029085 and 34 more]; CSF2RB [PMID 1652056, 7556092, 7982920, 8052307, 8643691, 9029085 and 34 more]; INPP5D [PMID 1374684, 1381348, 1652056, 2466336, 2833705, 7543144 and 164 more]; INPPL1 [PMID 1374684, 1381348, 1652056, 2466336, 2833705, 7543144 and 164 more].